Pathway figure: Complement cascade, hemolyisis, and eculizumab
Paper: Paroxysmal Nocturnal Hemoglobinuria from Bench to Bedside. Jeffrey J. Pu, et al. Clin Transl Sci. 2011 Jun;4(3):219-224. PMC3128433, Figure 3
Candidate Homo sapiens genes, from OCR of the figure and alias matching: C3, CD55, CD59

Caption: The complement cascade, hemolyisis, and eculizumab. CD55 and CD59 are complement regulatory proteins, CD 55 downregulates C3 convertase activity and CD59 blocks MAC formation. Deficiency of CD59 increases MAC formation and induces intravascular hemolysis, which is the primary cause of hemoglobinuria in PNH patients; deficiency of CD55 leads to increased C3 convertase activity and C3d‐associated extravascular hemolysis. Eculizumab blocks C5 activation, therefore prevents MAC formation and intravascular hemolysis. In the alternative pathway, C3 tickover and C3 convertase amplification generate membrane bound C3d, which may lead to significant extravascular hemolysis in some PNH patients receiving eculizumab treatment.
